EDRF1: pathway-derived functional interactions
Reactome functional interaction network. Organism: Homo sapiens.

EDRF1 is acted on by [expression control] BRCA1.